MNXR167380: reaction in the MetaNetX namespace

Reaction: (9Z)-octadecenoyl-CoA + 1-O-hexadecyl-sn-glycero-3-phosphocholine = CoA + 1-O-hexadecyl-2-(9Z)-octadecenoyl-sn-glycero-3-phosphocholine
Mass and charge balanced.
Compounds:
- (9Z)-octadecenoyl-CoA (MNXM1364155; chebi:57387), C39H64N7O17P3S, charge -4, SMILES CCCCCCCC/C=C\CCCCCCCC(=O)SCCNC(=O)CCNC(=O)[C@H](O)C(C)(C)COP(=O)([O-])OP(=O)([O-])OC[C@H]1O[C@@H](N2C=NC3=C2N=CN=C3N)[C@H](O)[C@@H]1OP(=O)([O-])[O-]
- 1-O-hexadecyl-sn-glycero-3-phosphocholine (MNXM60417; chebi:64496), C24H52NO6P, charge 0, SMILES CCCCCCCCCCCCCCCCOC[C@@H](O)COP(=O)([O-])OCC[N+](C)(C)C
- CoA (MNXM727276; chebi:57287), C21H32N7O16P3S, charge -4, SMILES CC(C)(COP(=O)([O-])OP(=O)([O-])OC[C@H]1O[C@@H](N2C=NC3=C2N=CN=C3N)[C@H](O)[C@@H]1OP(=O)([O-])[O-])[C@@H](O)C(=O)NCCC(=O)NCCS
- 1-O-hexadecyl-2-(9Z)-octadecenoyl-sn-glycero-3-phosphocholine (MNXM734208; chebi:34112), C42H84NO7P, charge 0, SMILES CCCCCCCC/C=C\CCCCCCCC(=O)O[C@H](COCCCCCCCCCCCCCCCC)COP(=O)([O-])OCC[N+](C)(C)C

The same reaction in each source database:
- Rhea 37783: 1-O-hexadecyl-sn-glycero-3-phosphocholine + (9Z)-octadecenoyl-CoA = 1-O-hexadecyl-2-(9Z)-octadecenoyl-sn-glycero-3-phosphocholine + CoA
